Relations of Homo sapiens LCP2 in PhosphoSitePlus, through Pathway Commons

LCP2 has its phosphorylation controlled by ITK [PMID 16094384, 21725281, 25452106, 31196981, 33931484]; LCK [PMID 8702662, 8892604, 8995445, 9047237, 10026222, 10477581 and 25 more]; MAP4K1 [PMID 17353368, 21983831, 22902619, 34429382]; SYK [PMID 8702662, 8995445, 9884330, 10026222, 11046020, 11050236 and 22 more]; ZAP70 [PMID 8702662, 8892604, 9047237, 11046020, 12817019, 15388330 and 21 more].
LCP2 has its state changed by ITK [PMID 9233604, 9647226, 11048639, 16094384, 21725281, 25452106 and 2 more]; LCK [PMID 1374684, 1381348, 1708307, 2466336, 2833705, 7543144 and 172 more]; SYK [PMID 1374684, 1381348, 1708307, 2466336, 2833705, 7518558 and 161 more].